EC 3.4.21.39: chymase (BRENDA) (part 7 of 8)
Reaction: preferential cleavage: Phe-/- > Tyr-/- > Trp-/- > Leu-/-

Expression:
- down-regulated (levels of gene expression of myocardial chymase in Astragalus polysaccharide-treated diabetic hamsters are significantly lower than those in normal saline-treated diabetic hamsters); Mesocricetus auratus [Chen 2010b]
- up-regulated (chronic angiotensin I-converting enzyme inhibition causes a marked bradykinin/B2 receptor-mediated increase in left ventricle interstitial fluid chymase activity); Mus musculus [Wei 2010]
- up-regulated (chymase activity is increased in ophthalmic lavage fluid immediately after the pollen challenge); Cavia porcellus [Nabe 2013]
- up-regulated (chymase is increased in AAA lesions, and in blood from AAA patients); Homo sapiens [Wang 2012]
- up-regulated (enzyme expression is increased in synovial tissue of collagen-induced-arthritis rats); Rattus norvegicus [Chu 2019]
- up-regulated (gene expression and activity of mast cell chymase in keloid are significantly higher than those in normal skin); Homo sapiens [Dong 2014]
- up-regulated (in liver and kidneys of G3 rats there is a larger amount of chymase than in normal rats); Rattus norvegicus [Sansoe 2016]
- up-regulated (mast cells release the enzyme upon GBS exposure); Mus musculus [Gendrin 2018]
- up-regulated (the enzyme expression is increased after treatment with transforming growth factor-beta1); Homo sapiens [Sansoe 2016]
- up-regulated (the expression of isoform MCP-5 increases during tumor progression); Mus musculus [de Souza 2012]
- up-regulated (there is a significant increase in the nasal lavage chymase levels in the allergen-challenged individuals as compared with placebo-exposed individuals); Homo sapiens [Belkowski 2009]

Localisation:
- the association of the enzyme with heparin proteoglycan may serve both to potentiate the catalytic activity of the enzyme and to increase the life-span of the chymase by preventing their inhibition after exocytosis; Rattus norvegicus [Pejler 1995]
- cytoplasm; Homo sapiens [Omoto 2006]
- cytoplasm (matrix of cytoplasmic granules); Rattus norvegicus [Anon 2005]
- cytoplasmic granule; Canis lupus familiaris [Kawarai 2010]
- cytoplasmic vesicle; Mus musculus [Wei 2010]
- cytoplasmic vesicle binding of the enzyme to heparin is likely to have a storage as well as a structural role within the mast cell granule, whereas binding of chymase to heparan sulfate may have physiological significance after degranulation; Homo sapiens [Sayama 1987]
- mast cell granule; Homo sapiens, Mus musculus [Omoto 2006, Miyazaki 2006a, DOrleans-Juste 2008]
- secretory granule; Rattus norvegicus, Mus musculus [Pejler 1995, Magnusson 2009]
- specific granule (rat natural killer cell (RNK)-16 granules); Rattus norvegicus [Woodward 1998]

Source tissue:
- not found in plasma; Homo sapiens [Bacani 2006]
- aorta; Mus musculus [Simard 2009]
- artery (gastroepiploic); Homo sapiens [Takao 1999, Takai 1997]
- artery (gastroepiploic artery); Homo sapiens [Furubayashi 2008]
- blood; Homo sapiens [Hossny 2008]
- blood vessel (has no activity in normal blood vessels); Homo sapiens [Bacani 2006]
- BMMC cell; Mus musculus [Andersson 2008a]
- bone marrow-derived mast cell; Canis lupus familiaris [Kawarai 2010]
- cheek pouch; Cricetinae [Takao 2001]
- dermis; Mesocricetus auratus [Amano 2009]
- epithelial cell; Homo sapiens [Firth 2008]
- eye; Homo sapiens [Maruichi 2004]
- heart; Homo sapiens, Cavia porcellus, Rattus norvegicus, Mus musculus, Mesocricetus auratus [Fukami 2000, Akahoshi 2001b, Akahoshi 2001c, Bacani 2006, Caughey 2008, Prosser 2009, Simard 2009, Chen 2010b]
- heart (interstitial fluid from left ventricle); Mus musculus [Wei 2010]
- keloid; Homo sapiens [Dong 2014]
- keratinocyte (cutaneous and gingival keratinocytes); Homo sapiens [Firth 2008]
- kidney; Homo sapiens, Rattus norvegicus [Togawa 2009, Sansoe 2016]
- leukocyte; Homo sapiens [Sugimoto 2008]
- liver; Mesocricetus auratus, Homo sapiens, Rattus norvegicus [Tashiro 2010, Sansoe 2016]
- lung; Sus scrofa, Homo sapiens, Mus musculus [Fink 1986, Hirata 2007, Simard 2009, Houde 2013]
- lung (acute and chronic paraquatintoxication, increase in pulmonary tissue enzyme activity is accompanied byalveolar hemorhage and capillary stasis and by interstitial pulmonary fibrosis, resp.); Mesocricetus auratus [Orito 2004]
- lymphocyte; Rattus norvegicus [Woodward 1998]
- mast cell; Rattus norvegicus, Homo sapiens, Mus musculus, Canis lupus familiaris, Mesocricetus auratus, Cavia porcellus, Ovis aries [Kido 1985, Yoshida 1980, Trong 1987, Sayama 1987, Kokkonen 1986, Katunuma 1986, Yurt 1977, Pereira 1999, Takao 1999, Pejler 1995, Newlands 1993, Schechter 1993, Caughey 1990, Woodward 1998, Tanaka 2007, Bacani 2006, Furubayashi 2008, Terakawa 2006, Caughey 2007, Hirata 2007, Zanini 2007, Omoto 2006, Lee-Rueckert 2008, Greco 2007, Miyazaki 2006a]
- mast cell; further papers [Sharma 2007, Andersson 2008a, Miyazaki 2006b, Vaali 2006, Magnusson 2009, Andersson 2009, Guillabert 2008, Togawa 2009, DOrleans-Juste 2008, Wei 2010, Bot 2011, Andersson 2010, Korkmaz 2011, Gallwitz 2010, Akahoshi 2011, Piliponsky 2012, Nabe 2013, Kosanovic 2013, Dong 2014, Roy 2014, Reber 2014, Houde 2013, Takai 2012, Beghdadi 2013, Waern 2013]
- mast cell; further papers [de Souza 2012, Wang 2012, Chu 2019, de Souza Junior 2015, Lipitsae 2019, Fu 2019, Gendrin 2018]
- mast cell (activated skin mast cell); Homo sapiens [Schiemann 2006]
- mast cell (chymase predominates in mast cells of connective tissue); Homo sapiens [McEuen 2008]
- mast cell (peritoneal mast cell); Rattus norvegicus [Anon 2005]
- mast cell (recombinant enzyme); Homo sapiens [Lockhart 2005]
- mast cell (skin mast cell); Homo sapiens, Mesocricetus auratus [Wong 2009, Amano 2009]
- mast cell (skin-derived); Canis lupus familiaris [Kawarai 2010]
- mesangial cell; Homo sapiens [Cristovam 2008]
- mononuclear cell; Homo sapiens [Hossny 2008]
- mucosa; Mus musculus [Vaali 2006, Simard 2009]
- myocardium; Mesocricetus auratus [Chen 2010a]
- nasal lavage fluid; Homo sapiens [Belkowski 2009]
- natural killer cell; Rattus norvegicus [Woodward 1998]
- NHEK cell; Homo sapiens [Firth 2008]
- ophthalmic lavage fluid; Cavia porcellus [Nabe 2013]
- ovarian surface epithelial cell; Homo sapiens [Firth 2008]
- pancreas; Mesocricetus auratus [Takai 2009]
- PBMC cell line; Homo sapiens [Hossny 2008]
- peritoneal cell-derived mast cell; Mus musculus [Gendrin 2018]
- peritoneum; Rattus norvegicus, Mus musculus [Kido 1985, Akahoshi 2001b, Akahoshi 2001c]
- placenta; Homo sapiens [Wang 2007]
- serosal mast cell; Rattus norvegicus [Leskinen 2006, Zhao 2008]
- skeletal muscle; Rattus norvegicus [Katunuma 1986]
- skin; Homo sapiens, Canis lupus familiaris, Monodelphis domestica [Powers 1985, Schechter 1993, Schechter 1989, Akahoshi 2001b, Akahoshi 2001c, Riekki 2004, Reimer 2008, Dong 2014]
- skin (abdominal skin); Homo sapiens [Johnson 1986]
- skin (activated skin mast cell); Homo sapiens [Schiemann 2006]
- small intestine; Mus musculus [Newlands 1993]
- tongue; Rattus norvegicus [Kido 1984, Katunuma 1986, Fukusen 1985]
- tonsil; Homo sapiens [Sukenaga 1993]
- trophoblast; Homo sapiens [Wang 2007]
- vascular system (cheek pouch); Mesocricetus auratus [Takai 1996]
- vitreous humor; Homo sapiens [Maruichi 2004]

References:
[Kido 1985] Kido, H.; Fukusen, N.; Katunuma, N. Chymotrypsin- and trypsin-type serine proteases in rat mast cells: properties and functions (1985), Arch. Biochem. Biophys., 239, 436-443.
[Powers 1985] Powers, J.C.; Tanaka, T.; Harper, J.W.; Minematsu, Y.; Barker, L.; Lincoln, D.; Crumley, K.V.; Fraki, J.E.; Schechter, N.M.; Lazarus, G.G.; Nakajima, K.; Nakashino, K.; Neurath, H.; Woodbury, R.G. Mammalian chymotrypsin-like enzymes. Comparative reactivities of rat mast cell proteases, human and dog skin chymases, and human cathepsin G with peptide 4-nitroanilide substrates and with peptide chloromethyl ketone and sulfonyl fluoride inhibitors (1985), Biochemistry, 24, 2048-2058.
[Yoshida 1980] Yoshida, N.; Everitt, M.T.; Neurath, H.; Woodbury, R.G.; Powers, J.C. Substrate specificity of two chymotrypsin-like proteases from rat mast cells. Studies with peptide 4-nitroanilides and comparison with cathepsin G (1980), Biochemistry, 19, 5799-5804.
[Trong 1987] Trong, H.L.; Parmelee, D.C.; Walsh, K.A.; Neurath, H.; Woodbury, R.G. Amino acid sequence of rat mast cell protease I (chymase) (1987), Biochemistry, 26, 6988-6994.
[Sayama 1987] Sayama, S.; Iozzo, R.V.; Lazarus, G.S.; Schechter, N.M. Human skin chymotrypsin-like proteinase chymase. Subcellular localization to mast cell granules and interaction with heparin and other glycosaminoglycans (1987), J. Biol. Chem., 262, 6808-6815.
[Kokkonen 1986] Kokkonen, J.O.; Vartiainen, M.; Kovanen, P.T. Low density lipoprotein degradation by secretory granules of rat mast cells. Sequential degradation of apolipoprotein B by granule chymase and carboxypeptidase A (1986), J. Biol. Chem., 261, 16067-16072.
[Kido 1984] Kido, H.; Fukusen, N.; Katunuma, N. Inhibition of chymase activity by long chain fatty acids (1984), Arch. Biochem. Biophys., 230, 610-614.
[Fink 1986] Fink, E.; Nettelbeck, R.; Fritz, H. Inhibition of mast cell chymase by eglin c and antileukoprotease (HUSI-I). Indications for potential biological functions of these inhibitors (1986), Biol. Chem. Hoppe-Seyler, 367, 567-571.
[Katunuma 1986] Katunuma, N.; Fukusen, N.; Kido, H. Biological functions of serine proteases in the granules of rat mast cells (1986), Adv. Enzyme Regul., 25, 241-255.
[Johnson 1986] Johnson, L.A.; Moon, K.E.; Eisenberg, M. Purification to homogeneity of the human skin chymotryptic proteinase chymase (1986), Anal. Biochem., 155, 358-364.
[Fukusen 1985] Fukusen, N.; Kido, H.; Katunuma, N. Inhibition of chymase activity by phosphoglycerides (1985), Arch. Biochem. Biophys., 237, 118-123.
[Yurt 1977] Yurt, R.; Austen, K.F. Preparative purification of the rat mast cell chymase: characterization and interaction with granule components (1977), J. Exp. Med., 146, 1405-1419.
[Pereira 1999] Pereira, P.J.B.; Wang, Z.M.; Rubin, H.; Huber, R.; Bode, W.; Schechter, N.M.; Strobl, S. The 2.2 A crystal structure of human chymase in complex with succinyl-Ala-Ala-Pro-Phe-chloromethylketone: structural explanation for its dipeptidyl carboxypeptidase specificity (1999), J. Mol. Biol., 286, 163-173.
[Takao 1999] Takao, K.; Takai, S.; Shiota, N.; Song, K.; Nishimura, K.; Ishihara, T.; Miyazaki, M. Lack of effect of carbohydrate depletion on some properties of human mast cell chymase (1999), Biochim. Biophys. Acta, 1427, 74-81.
[Takai 1997] Takai, S.; Shiota, N.; Sakaguchi, M.; Muraguchi, H.; Matsumura, E.; Miyazaki, M. Characterization of chymase from human vascular tissues (1997), Clin. Chim. Acta, 265, 13-20.
[Pejler 1995] Pejler, G.; Berg, L. Regulation of rat mast cell protease 1 activity. Protease inhibition is prevented by heparin proteoglycan (1995), Eur. J. Biochem., 233, 192-199.
[Sukenaga 1993] Sukenaga, Y.; Kido, H.; Neki, A.; Enomoto, M.; Ishida, K.; Takagi, K.; Katunuma, N. Purification and molecular cloning of chymase from human tonsils (1993), FEBS Lett., 323, 119-122.
[Newlands 1993] Newlands, G.F.Y.; Knox, D.P.; Pirie-Sheperd, S.R.; Miller, H.R.P. Biochemical and immunological characterization of multiple glycoforms of mouse mast cell protease 1: comparison with an isolated murine serosal mast cell protease (MMCP-4) (1993), Biochem. J., 294, 127-135.
[Schechter 1993] Schechter, N.M.; Jordan, L.M.; James, A.M.; Cooperman, B.S.; Wang, Z.; Rubin, H. Reaction of human chymase with reactive site variants of alpha 1-antichymotrypsin. Modulation of inhibitor versus substrate properties (1993), J. Biol. Chem., 268, 23626-23633.
[Schechter 1989] Schechter, N.M.; Sprows, J.L.; Schoenberger, O.L.; Lazarus, G.S.; Cooperman, B.S.; Rubin, H. Reaction of human skin chymotrypsin-like proteinase chymase with plasma proteinase inhibitors (1989), J. Biol. Chem., 264, 21308-21315.
[Takai 1996] Takai, S.; Shiota, N.; Yamamoto, D.; Okunishi, H.; Miyazaki, M. Purification and characterization of angiotensin II-generating chymase from hamster cheek pouch (1996), Life Sci., 58, 591-597.
[Caughey 1990] Caughey, G.H.; Raymond, W.W.; Vanderslice, P. Dog mast cell chymase: molecular cloning and characterization (1990), Biochemistry, 29, 5166-5171.
[Woodward 1998] Woodward, S.L.; Fraser, S.A.; Winkler, U.; Jackson, D.S.; Kam, C.M.; Powers, J.C.; Hudig, D. Purification and characterization of lymphocyte chymase I, a granzyme implicated in perforin-mediated lysis (1998), J. Immunol., 160, 4988-1993.
[Takao 2001] Takao, K.; Takai, S.; Ishihara, T.; Mita, S.; Miyazaki, M. Isolation of chymase complexed with physiological inhibitor similar to secretory leukocyte protease inhibitor (SLPI) from hamster cheek pouch tissues (2001), Biochim. Biophys. Acta, 1545, 146-152.
[Fukami 2000] Fukami, H.; Imajo, S.; Ito, A.; Kakutani, S.; Shibata, H.; Sumida, M.; Tanaka, T.; Niwata, S.; Saitoh, M.; Kiso, Y.; Miyazaki, M.; Okunishi, H.; Urata, H.; Arakawa, K. Substituted 3-phenylsulfonylquinazoline-2,4-dione derivatives as novel nonpeptide inhibitors of human heart chymase (2000), Drug Des. Discov., 17, 69-84.
[Akahoshi 2001b] Akahoshi, F.; Ashimori, A.; Sakashita, H.; Yoshimura, T.; Imada, T.; Nakajima, M.; Mitsutomi, N.; Kuwahara, S.; Ohtsuka, T.; Fukaya, C.; Miyazaki, M.; Nakamura, N. Synthesis, structure-activity relationships, and pharmacokinetic profiles of nonpeptidic alpha-keto heterocycles as novel inhibitors of human chymase (2001), J. Med. Chem., 44, 1286-1296.
[Akahoshi 2001c] Akahoshi, F.; Ashimori, A.; Sakashita, H.; Yoshimura, T.; Eda, M.; Imada, T.; Nakajima, M.; Mitsutomi, N.; Kuwahara, S.; Ohtsuka, T.; Fukaya, C.; Miyazaki, M.; Nakamura, N. Synthesis, structure-activity relationships, and pharmacokinetic profiles of nonpeptidic difluoromethylene ketones as novel inhibitors of human chymase (2001), J. Med. Chem., 44, 1297-1304.
[Lockhart 2005] Lockhart, B.E.; Vencill, J.R.; Felix, C.M.; Johnson, D.A. Recombinant human mast-cell chymase: an improved procedure for expression in Pichia pastoris and purification of the highly active enzyme (2005), Biotechnol. Appl. Biochem., 41, 89-95.
[Schiemann 2006] Schiemann, F.; Grimm, T.A.; Hoch, J.; Gross, R.; Lindner, B.; Petersen, F.; Bulfone-Paus, S.; Brandt, E. Mast cells and neutrophils proteolytically activate chemokine precursor CTAP-III and are subject to counterregulation by PF-4 through inhibition of chymase and cathepsin G (2006), Blood, 107, 2234-2242.
[Anon 2005] Anon, A. Immunogold ultrastructural techniques to identify subcellular sites of chymase, Charcot-Leyden crystal protein, and histamine in basophils and mast cells (2005), Chem. Immunol. Allergy, 85; 89-97, 319-344.
[Maruichi 2004] Maruichi, M.; Oku, H.; Takai, S.; Muramatsu, M.; Sugiyama, T.; Imamura, Y.; Minami, M.; Ueki, M.; Satoh, B.; Sakaguchi, M.; Miyazaki, M.; Ikeda, T. Measurement of activities in two different angiotensin II generating systems, chymase and angiotensin-converting enzyme, in the vitreous fluid of vitreoretinal diseases: a possible involvement of chymase in the pathogenesis of macular hole patients (2004), Curr. Eye Res., 29, 321-325.
[Riekki 2004] Riekki, R.; Harvima, I.T.; Jukkola, A.; Risteli, J.; Oikarinen, A. The production of collagen and the activity of mast-cell chymase increase in human skin after irradiation therapy (2004), Exp. Dermatol., 13, 364-371.
[Orito 2004] Orito, K.; Suzuki, Y.; Matsuda, H.; Shirai, M.; Akahori, F. Chymase is activated in the pulmonary inflammation and fibrosis induced by paraquat in hamsters (2004), Tohoku J. Exp. Med., 203, 287-294.
[Tanaka 2007] Tanaka, T.; Muto, T.; Maruoka, H.; Imajo, S.; Fukami, H.; Tomimori, Y.; Fukuda, Y.; Nakatsuka, T. Identification of 6-substituted 4-arylsulfonyl-1,4-diazepane-2,5-diones as a novel scaffold for human chymase inhibitors (2007), Bioorg. Med. Chem. Lett., 17, 3431-3434.
[Bacani 2006] Bacani, C.; Frishman, W.H. Chymase: a new pharmacologic target in cardiovascular disease (2006), Cardiol. Rev., 14, 187-193.
[Furubayashi 2008] Furubayashi, K.; Takai, S.; Jin, D.; Inagaki, S.; Kimura, M.; Nishimoto, M.; Fukumoto, H.; Tanaka, K.; Katsumata, T.; Miyazaki, M. Chymase activates promatrix metalloproteinase-9 in human abdominal aortic aneurysm (2008), Clin. Chim. Acta, 388, 214-216.
[Terakawa 2006] Terakawa, M.; Tomimori, Y.; Goto, M.; Fukuda, Y. Mast cell chymase induces expression of chemokines for neutrophils in eosinophilic EoL-1 cells and mouse peritonitis eosinophils (2006), Eur. J. Pharmacol., 538, 175-181.
[Leskinen 2006] Leskinen, M.J.; Heikkilae, H.M.; Speer, M.Y.; Hakala, J.K.; Laine, M.; Kovanen, P.T.; Lindstedt, K.A. Mast cell chymase induces smooth muscle cell apoptosis by disrupting NF-kappaB-mediated survival signaling (2006), Exp. Cell Res., 312, 1289-1298.
[Caughey 2007] Caughey, G.H. Mast cell tryptases and chymases in inflammation and host defense (2007), Immunol. Rev., 217, 141-154.
[Hirata 2007] Hirata, K.; Sugama, Y.; Ikura, Y.; Ohsawa, M.; Inoue, Y.; Yamamoto, S.; Kitaichi, M.; Ueda, M. Enhanced mast cell chymase expression in human idiopathic interstitial pneumonia (2007), Int. J. Mol. Med., 19, 565-570.
[Zanini 2007] Zanini, A.; Chetta, A.; Saetta, M.; Baraldo, S.; DIppolito, R.; Castagnaro, A.; Neri, M.; Olivieri, D. Chymase-positive mast cells play a role in the vascular component of airway remodeling in asthma (2007), J. Allergy Clin. Immunol., 120, 329-333.
[Caughey 2008] Caughey, G.H.; Beauchamp, J.; Schlatter, D.; Raymond, W.W.; Trivedi, N.N.; Banner, D.; Mauser, H.; Fingerle, J. Guinea pig chymase is leucine-specific: A novel example of functional plasticity in the chymase/granzyme family of serine peptidases (2008), J. Biol. Chem., 283, 13943-13951.
[Omoto 2006] Omoto, Y.; Tokime, K.; Yamanaka, K.; Habe, K.; Morioka, T.; Kurokawa, I.; Tsutsui, H.; Yamanishi, K.; Nakanishi, K.; Mizutani, H. Human mast cell chymase cleaves pro-IL-18 and generates a novel and biologically active IL-18 fragment (2006), J. Immunol., 177, 8315-8319.
[Lee-Rueckert 2008] Lee-Rueckert, M.; Vikstedt, R.; Metso, J.; Jauhiainen, M.; Kovanen, P.T. Association of cholesteryl ester transfer protein with HDL particles reduces its proteolytic inactivation by mast cell chymase (2008), J. Lipid Res., 49, 358-368.
[Greco 2007] Greco, M.N.; Hawkins, M.J.; Powell, E.T.; Almond, H.R.; de Garavilla, L.; Hall, J.; Minor, L.K.; Wang, Y.; Corcoran, T.W.; Di Cera, E.; Cantwell, A.M.; Savvides, S.N.; Damiano, B.P.; Maryanoff, B.E. Discovery of potent, selective, orally active, nonpeptide inhibitors of human mast cell chymase (2007), J. Med. Chem., 50, 1727-1730.
[Miyazaki 2006a] Miyazaki, M.; Takai, S. Tissue angiotensin II generating system by angiotensin-converting enzyme and chymase (2006), J. Pharmacol. Sci., 100, 391-397.
[Sharma 2007] Sharma, R.; Prasad, V.; McCarthy, E.T.; Savin, V.J.; Dileepan, K.N.; Stechschulte, D.J.; Lianos, E.; Wiegmann, T.; Sharma, M. Chymase increases glomerular albumin permeability via protease-activated receptor-2 (2007), Mol. Cell. Biochem., 297, 161-169.
[Zhao 2008] Zhao, X.Y.; Zhao, L.Y.; Zheng, Q.S.; Su, J.L.; Guan, H.; Shang, F.J.; Niu, X.L.; He, Y.P.; Lu, X.L. Chymase induces profibrotic response via transforming growth factor-beta1/Smad activation in rat cardiac fibroblasts (2008), Mol. Cell. Biochem., 310, 159-166.
[Reimer 2008] Reimer, J.M.; Enoksson, M.; Samollow, P.B.; Hellman, L. Extended substrate specificity of opossum chymase - Implications for the origin of mast cell chymases (2008), Mol. Immunol., 45, 2116-2125.
[Andersson 2008a] Andersson, M.K.; Pemberton, A.D.; Miller, H.R.; Hellman, L. Extended cleavage specificity of mMCP-1, the major mucosal mast cell protease in mouse - High specificity indicates high substrate selectivity (2008), Mol. Immunol., 45, 2548-2558.
[Miyazaki 2006b] Miyazaki, M.; Takai, S.; Jin, D.; Muramatsu, M. Pathological roles of angiotensin II produced by mast cell chymase and the effects of chymase inhibition in animal models (2006), Pharmacol. Ther., 112, 668-676.
[Wang 2007] Wang, Y.; Gu, Y.; Zhang, Y.; Lewis, D.F.; Alexander, J.S.; Granger, D.N. Increased chymotrypsin-like protease (chymase) expression and activity in placentas from women with preeclampsia (2007), Placenta, 28, 263-269.
[Vaali 2006] Vaali, K.; Puumalainen, T.J.; Lehto, M.; Wolff, H.; Rita, H.; Alenius, H.; Palosuo, T. Murine model of food allergy after epicutaneous sensitization: role of mucosal mast cell protease-1 (2006), Scand. J. Gastroenterol., 41, 1405-1413.
[Chen 2010a] Chen, W.; Yu, M.H.; Li, Y.M.; Chen, W.J.; Xia, Y.P. Beneficial effects of astragalus polysaccharides treatment on cardiac chymase activities and cardiomyopathy in diabetic hamsters (2010), Acta Diabetol., 47 Suppl. 1, 35-46.
[Prosser 2009] Prosser, H.C.; Forster, M.E.; Richards, A.M.; Pemberton, C.J. Cardiac chymase converts rat proAngiotensin-12 (PA12) to angiotensin II: effects of PA12 upon cardiac haemodynamics (2009), Cardiovasc. Res., 82, 40-50.
[Cristovam 2008] Cristovam, P.C.; Arnoni, C.P.; de Andrade, M.C.; Casarini, D.E.; Pereira, L.G.; Schor, N.; Boim, M.A. ACE-dependent and chymase-dependent angiotensin II generation in normal and glucose-stimulated human mesangial cells (2008), Exp. Biol. Med., 233, 1035-1043.
[Magnusson 2009] Magnusson, S.E.; Pejler, G.; Kleinau, S.; Abrink, M. Mast cell chymase contributes to the antibody response and the severity of autoimmune arthritis (2009), FASEB J., 23, 875-882.
[Wong 2009] Wong, C.K.; Ng, S.S.; Lun, S.W.; Cao, J.; Lam, C.W. Signalling mechanisms regulating the activation of human eosinophils by mast-cell-derived chymase: implications for mast cell-eosinophil interaction in allergic inflammation (2009), Immunology, 126, 579-587.
[Andersson 2009] Andersson, M.K.; Enoksson, M.; Gallwitz, M.; Hellman, L. The extended substrate specificity of the human mast cell chymase reveals a serine protease with well-defined substrate recognition profile (2009), Int. Immunol., 21, 95-104.
[Firth 2008] Firth, J.D.; Uitto, V.J.; Putnins, E.E. Mechanical induction of an epithelial cell chymase associated with wound edge migration (2008), J. Biol. Chem., 283, 34983-34993.
[Sugimoto 2008] Sugimoto, M.; Furuta, T.; Kodaira, C.; Nishino, M.; Yamade, M.; Ikuma, M.; Sugimura, H.; Hishida, A. Polymorphisms of matrix metalloproteinase-7 and chymase are associated with susceptibility to and progression of gastric cancer in Japan (2008), J. Gastroenterol., 43, 751-761.
[Hossny 2008] Hossny, E.M.; Amr, N.H.; Elsayed, S.B.; Nasr, R.A.; Ibraheim, E.M. Association of polymorphisms in the mast cell chymase gene promoter region (-1903 g/A) and (TG)n(GA)m repeat downstream of the gene with bronchial asthma in children (2008), J. Investig. Allergol. Clin. Immunol., 18, 376-381.
[Guillabert 2008] Guillabert, A.; Wittamer, V.; Bondue, B.; Godot, V.; Imbault, V.; Parmentier, M.; Communi, D. Role of neutrophil proteinase 3 and mast cell chymase in chemerin proteolytic regulation (2008), J. Leukoc. Biol., 84, 1530-1538.
[Simard 2009] Simard, E.; Jin, D.; Takai, S.; Miyazaki, M.; Brochu, I.; DOrleans-Juste, P. Chymase-dependent conversion of Big endothelin-1 in the mouse in vivo (2009), J. Pharmacol. Exp. Ther., 328, 540-548.
[Amano 2009] Amano, N.; Takai, S.; Jin, D.; Ueda, K.; Miyazaki, M. Possible roles of mast cell-derived chymase for skin rejuvenation (2009), Lasers Med. Sci., 24, 223-229.
[McEuen 2008] McEuen, A.R.; Walls, A.F. Purification and characterization of mast cell tryptase and chymase from human tissues (2008), Methods Mol. Med., 138, 299-317.
[Togawa 2009] Togawa, H.; Nakanishi, K.; Shima, Y.; Obana, M.; Sako, M.; Nozu, K.; Tanaka, R.; Iijima, K.; Yoshikawa, N. Increased chymase-positive mast cells in children with crescentic glomerulonephritis (2009), Pediatr. Nephrol., 24, 1071-1075.
[DOrleans-Juste 2008] DOrleans-Juste, P.; Houde, M.; Rae, G.A.; Bkaily, G.; Carrier, E.; Simard, E. Endothelin-1 (1-31): from chymase-dependent synthesis to cardiovascular pathologies (2008), Vascul. Pharmacol., 49, 51-62.
[Belkowski 2009] Belkowski, S.M.; Boot, J.D.; Mascelli, M.A.; Diamant, Z.; de Garavilla, L.; Hertzog, B.; Polkovitch, D.; Towers, M.; Batheja, A.; D’Andrea, M.R. Cleaved secretory leucocyte protease inhibitor as a biomarker of chymase activity in allergic airway disease (2009), Clin. Exp. Allergy, 39, 1179-1186.
[Tashiro 2010] Tashiro, K.; Takai, S.; Jin, D.; Yamamoto, H.; Komeda, K.; Hayashi, M.; Tanaka, K.; Tanigawa, N.; Miyazaki, M. Chymase inhibitor prevents the nonalcoholic steatohepatitis in hamsters fed a methionine- and choline-deficient diet (2010), Hepatol. Res., 40, 514-523.
[Wei 2010] Wei, C.C.; Hase, N.; Inoue, Y.; Bradley, E.W.; Yahiro, E.; Li, M.; Naqvi, N.; Powell, P.C.; Shi, K.; Takahashi, Y.; Saku, K.; Urata, H.; Dellitalia, L.J.; Husain, A. Mast cell chymase limits the cardiac efficacy of Ang I-converting enzyme inhibitor therapy in rodents (2010), J. Clin. Invest., 120, 1229-1239.
[Chen 2010b] Chen, W.; Li, Y.M.; Yu, M.H. Astragalus polysaccharides inhibited diabetic cardiomyopathy in hamsters depending on suppression of heart chymase activation (2010), J. Diabetes Complicat., 24, 199-208.
[Takai 2009] Takai, S.; Jin, D.; Ohzu, M.; Tanaka, K.; Miyazaki, M. Chymase inhibition provides pancreatic islet protection in hamsters with streptozotocin-induced diabetes (2009), J. Pharmacol. Sci., 110, 459-465.
[Kawarai 2010] Kawarai, S.; Masuda, K.; Ohmori, K.; Matsuura, S.; Yasuda, N.; Nagata, M.; Sakaguchi, M.; Tsujimoto, H. Cultivation and characterization of canine skin-derived mast cells (2010), J. Vet. Med. Sci., 72, 131-140.
[Bot 2011] Bot, I.; Bot, M.; van Heiningen, S.H.; van Santbrink, P.J.; Lankhuizen, I.M.; Hartman, P.; Gruener, S.; Hilpert, H.; van Berkel, T.J.; Fingerle, J.; Biessen, E.A. Mast cell chymase inhibition reduces atherosclerotic plaque progression and improves plaque stability in ApoE-/- mice (2011), Cardiovasc. Res., 89, 244-252.
[Andersson 2010] Andersson, M.K.; Thorpe, M.; Hellman, L. Arg143 and Lys192 of the human mast cell chymase mediate the preference for acidic amino acids in position P2 of substrates (2010), FEBS J., 277, 2255-2267.
[Korkmaz 2011] Korkmaz, B.; Jegot, G.; Lau, L.C.; Thorpe, M.; Pitois, E.; Juliano, L.; Walls, A.F.; Hellman, L.; Gauthier, F. Discriminating between the activities of human cathepsin G and chymase using fluorogenic substrates (2011), FEBS J., 278, 2635-2646.
[Gallwitz 2010] Gallwitz, M.; Enoksson, M.; Thorpe, M.; Ge, X.; Hellman, L. The extended substrate recognition profile of the dog mast cell chymase reveals similarities and differences to the human chymase (2010), Int. Immunol., 22, 421-431.
[Akahoshi 2011] Akahoshi, M.; Song, C.H.; Piliponsky, A.M.; Metz, M.; Guzzetta, A.; Abrink, M.; Schlenner, S.M.; Feyerabend, T.B.; Rodewald, H.R.; Pejler, G.; Tsai, M.; Galli, S.J. Mast cell chymase reduces the toxicity of Gila monster venom, scorpion venom, and vasoactive intestinal polypeptide in mice (2011), J. Clin. Invest., 121, 4180-4191.
[Piliponsky 2012] Piliponsky, A.M.; Chen, C.C.; Rios, E.J.; Treuting, P.M.; Lahiri, A.; Abrink, M.; Pejler, G.; Tsai, M.; Galli, S.J. The chymase mouse mast cell protease 4 degrades TNF, limits inflammation, and promotes survival in a model of sepsis (2012), Am. J. Pathol., 181, 875-886.
[Nabe 2013] Nabe, T.; Kijitani, Y.; Kitagawa, Y.; Sakano, E.; Ueno, T.; Fujii, M.; Nakao, S.; Sakai, M.; Takai, S. Involvement of chymase in allergic conjunctivitis of guinea pigs (2013), Exp. Eye Res., 113, 74-79.
[Kosanovic 2013] Kosanovic, D.; Dahal, B.K.; Wygrecka, M.; Reiss, I.; Guenther, A.; Ghofrani, H.A.; Weissmann, N.; Grimminger, F.; Seeger, W.; Schermuly, R.T.; Banat, G.A. Mast cell chymase: an indispensable instrument in the pathological symphony of idiopathic pulmonary fibrosis? (2013), Histol. Histopathol., 28, 691-699.
[Dong 2014] Dong, X.; Zhang, C.; Ma, S.; Wen, H. Mast cell chymase in keloid induces profibrotic response via transforming growth factor-beta1/Smad activation in keloid fibroblasts (2014), Int. J. Clin. Exp. Pathol., 7, 3596-3607.
[Roy 2014] Roy, A.; Ganesh, G.; Sippola, H.; Bolin, S.; Sawesi, O.; Dagaelv, A.; Schlenner, S.M.; Feyerabend, T.; Rodewald, H.R.; Kjellen, L.; Hellman, L.; Abrink, M. Mast cell chymase degrades the alarmins heat shock protein 70, biglycan, HMGB1, and interleukin-33 (IL-33) and limits danger-induced inflammation (2014), J. Biol. Chem., 289, 237-250.
[Reber 2014] Reber, L.L.; Daubeuf, F.; Pejler, G.; Abrink, M.; Frossard, N. Mast cells contribute to bleomycin-induced lung inflammation and injury in mice through a chymase/mast cell protease 4-dependent mechanism (2014), J. Immunol., 192, 1847-1854.
[Houde 2013] Houde, M.; Jamain, M.D.; Labonte, J.; Desbiens, L.; Pejler, G.; Gurish, M.; Takai, S.; DOrleans-Juste, P. Pivotal role of mouse mast cell protease 4 in the conversion and pressor properties of Big-endothelin-1 (2013), J. Pharmacol. Exp. Ther., 346, 31-37.
[Takai 2012] Takai, S.; Jin, D.; Miyazaki, M. Multiple mechanisms for the action of chymase inhibitors (2012), J. Pharmacol. Sci., 118, 311-316.
[Beghdadi 2013] Beghdadi, W.; Madjene, L.C.; Claver, J.; Pejler, G.; Beaudoin, L.; Lehuen, A.; Daugas, E.; Blank, U. Mast cell chymase protects against renal fibrosis in murine unilateral ureteral obstruction (2013), Kidney Int., 84, 317-326.
[Waern 2013] Waern, I.; Lundequist, A.; Pejler, G.; Wernersson, S. Mast cell chymase modulates IL-33 levels and controls allergic sensitization in dust-mite induced airway inflammation (2013), Mucosal Immunol., 6, 911-920.
[de Souza 2012] de Souza, D.A.; Toso, V.D.; Campos, M.R.; Lara, V.S.; Oliver, C.; Jamur, M.C. Expression of mast cell proteases correlates with mast cell maturation and angiogenesis during tumor progression (2012), PLoS ONE, 7, e40790.
[Wang 2012] Wang, Y.; Shi, G.P. Mast cell chymase and tryptase in abdominal aortic aneurysm formation (2012), Trends Cardiovasc. Med., 22, 150-155.
[Chu 2019] Chu, Y.; Wang, J.; Zhou, X. Mast cell chymase in synovial fluid of collagen-induced-arthritis rats regulates gelatinase release and promotes synovial fibroblasts proliferation via FAK/p21 signaling pathway (2019), Biochem. Biophys. Res. Commun., 514, 336-343 .
[de Souza Junior 2015] de Souza Junior, D.A.; Santana, A.C.; da Silva, E.Z.; Oliver, C.; Jamur, M.C. The role of mast cell specific chymases and tryptases in tumor angiogenesis (2015), BioMed Res. Int., 2015, 142359 .
[Lipitsae 2019] Lipitsae, T.; Siiskonen, H.; Naukkarinen, A.; Harvima, I.T. Mast cell chymase degrades fibrinogen and fibrin (2019), Br. J. Dermatol., 181, 296-303 .
[Fu 2019] Fu, Z.; Akula, S.; Thorpe, M.; Chahal, G.; de Garavilla, L.; Kervinen, J.; Hellman, L. Extended cleavage specificity of sheep mast cell protease-2 A classical chymase with preference to aromatic P1 substrate residues (2019), Dev. Comp. Immunol., 92, 160-169 .
[Gendrin 2018] Gendrin, C.; Shubin, N.J.; Boldenow, E.; Merillat, S.; Clauson, M.; Power, D.; Doran, K.S.; Abrink, M.; Pejler, G.; Rajagopal, L.; Piliponsky, A.M. Mast cell chymase decreases the severity of group B Streptococcus infections (2018), J. Allergy Clin. Immunol., 142, 120-129.e6 .
[Sansoe 2016] Sansoe, G.; Aragno, M.; Mastrocola, R.; Mengozzi, G.; Novo, E.; Parola, M. Role of chymase in the development of liver cirrhosis and its complications experimental and human data (2016), PLoS ONE, 11, e0162644 .